# beta-D-Gal-(1->4)-beta-D-GlcNAc-(1->3)-[beta-D-GlcNAc-(1->6)]-beta-D-Gal-(1->4)-beta-D-GlcNAc-R
KEGG compound C21743

[Properties]
Formula: C36H60N3O26R

[Reactions]
UDP-N-acetyl-alpha-D-glucosamine + beta-D-Gal-(1->4)-beta-D-GlcNAc-(1->3)-beta-D-Gal-(1->4)-beta-D-GlcNAc-R <=> UDP + beta-D-Gal-(1->4)-beta-D-GlcNAc-(1->3)-[beta-D-GlcNAc-(1->6)]-beta-D-Gal-(1->4)-beta-D-GlcNAc-R (R11879, EC 2.4.1.150)

[Cross-references]
PubChem: 350078320
